Pathway figure: Model of the Itch/Beta-arrestin2-dependent regulation of the SuFu/Gli3 complex function
Paper: Itch/β-arrestin2-dependent non-proteolytic ubiquitylation of SuFu controls Hedgehog signalling and medulloblastoma tumorigenesis. Paola Infante, et al. Nat Commun. 2018;9:976. PMC5841288, F9
Possible Homo sapiens genes, matched automatically to the figure's text: MB, SHH, SMO, PTCH1, ITCH, GLI3, SUFU

Caption: Model of the Itch/β-arrestin2-dependent regulation of the SuFu/Gli3 complex function. When Hh pathway is OFF, Itch, coadjuvated by the protein adaptor β-arrestin2, ubiquitylates SuFu. This event does not lead to SuFu degradation, but increases the association between SuFu and Gli3. In this way Gli3 is protected from SPOP-dependent degradation and is cleaved into a repressor form (Gli3R) that inhibits Hh target gene transcription and cell growth. When Hh pathway is switched ON, β-arrestin2 dissociates from the SuFu/Itch complex, thus abrogating Itch-dependent SuFu ubiquitylation. This process induces the dissociation of the Gli3-SuFu complex and impairs Gli3R formation, thereby leading to Hh pathway activation and sustained cell growth. Alterations in this mechanism, caused by SuFu mutations that make it insensitive to Itch-dependent ubiquitylation, are responsible for MB tumorigenesis
